# ATP synthase-coupling factor 6, mitochondrial (gene ATP5J, UniProt P18859, HMDBP01282, locus 21q21.1); also called ATPase subunit F6

Organism: Homo sapiens
Type: enzyme
Location: Mitochondrion; Mitochondrion inner membrane
General function: Involved in hydrogen ion transmembrane transporter activity
Specific function: Mitochondrial membrane ATP synthase (F(1)F(0) ATP synthase or Complex V) produces ATP from ADP in the presence of a proton gradient across the membrane which is generated by electron transport complexes of the respiratory chain. F-type ATPases consist of two structural domains, F(1) - containing the extramembraneous catalytic core and F(0) - containing the membrane proton channel, linked together by a central stalk and a peripheral stalk. During catalysis, ATP synthesis in the catalytic domain of F(1) is coupled via a rotary mechanism of the central stalk subunits to proton translocation. Part of the complex F(0) domain and the peripheric stalk, which acts as a stator to hold the catalytic alpha(3)beta(3) subcomplex and subunit a/ATP6 static relative to the rotary elements. Also involved in the restoration of oligomycin-sensitive ATPase activity to depleted F1-F0 complexes
Domains: ATP-synt_F6 (PF05511)

## Associated metabolites
Adenosine triphosphate; ADP; Phosphate; Water

## Gene Ontology
Component: membrane part; mitochondrial membrane part; cell part; mitochondrial proton-transporting atp synthase complex, coupling factor f(o)
Function: ion transmembrane transporter activity; transmembrane transporter activity; substrate-specific transmembrane transporter activity; cation transmembrane transporter activity; inorganic cation transmembrane transporter activity; monovalent inorganic cation transmembrane transporter activity; hydrogen ion transmembrane transporter activity; transporter activity
Process: metabolic process; nitrogen compound metabolic process; cellular nitrogen compound metabolic process; nucleobase, nucleoside, nucleotide and nucleic acid metabolic process; atp synthesis coupled proton transport; nucleobase, nucleoside and nucleotide metabolic process; nucleoside phosphate metabolic process; nucleotide metabolic process; purine nucleotide biosynthetic process; purine nucleoside triphosphate biosynthetic process; purine ribonucleoside triphosphate biosynthetic process; atp biosynthetic process; purine nucleotide metabolic process

## References
PMID 15489334, PMID 1286669, PMID 19608861, PMID 11230166, PMID 10830953, PMID 1825642, PMID 1830479